Pathway figure: Schematic of the signalling pathways involved in AVE 0991-attenuated pyroptosis and hepatocyte damage induced by heat stress by inhibiting the ROS-NLRP3 inflammatory signalling pathway
Paper: AVE 0991 Attenuates Pyroptosis and Liver Damage after Heatstroke by Inhibiting the ROS-NLRP3 Inflammatory Signalling Pathway. Ming Zhang, et al. Biomed Res Int. 2019;2019:1806234. PMC6720052, Figure 7
Automatic matches of the figure's words to Homo sapiens gene names (unchecked): IL16, NLRP3, NOX4

Caption: A schematic of the signalling pathways involved in AVE 0991-attenuated pyroptosis and hepatocyte damage induced by heat stress by inhibiting the ROS-NLRP3 inflammatory signalling pathway. Ang II: angiotensin II; AT1R: angiotensin II type 1 receptor; ROS: reactive oxygen species; NOX: NADPH oxidase; NLRP3: NOD-like receptor family pyrin domain containing 3; IL-1β: interleukin-1β.
